Type: protein
Organism: Homo sapiens

Targets:
- [this protein] up-regulates the activity of TUBG1 by binding. PMID 17959831
- [this protein] down-regulates the activity of CDC20 by binding. PMID 19282672
- [this protein] stabilizes APP by phosphorylation at Thr743. PMID 15178331
- [this protein] up-regulates the activity of CEP152 by relocalization. PMID 26297806
- [this protein] up-regulates the activity of CEP63 by relocalization. PMID 26297806
- [this protein] up-regulates the activity of WDR62 by relocalization. PMID 26297806
- [this protein] increases the expression of BUB1B by transcriptional regulation. PMID 19282672
- [this protein] increases the expression of MAD2L1 by transcriptional regulation. PMID 19282672

Regulator: CDK5RAP2
Identifier: Q96SN8
Protein name: CDK5 regulatory subunit-associated protein 2